apicoplastmorph

Organism: Plasmodium falciparum 3D7
Source: Malaria Parasite Metabolic Pathways (MPMP)

Roles in the map and the genes that fill them:
- PF3D7_0621000
